Organism: Valsa sordida Cn-1
Core enzymes: TC (Tri5)

Genes, in cluster order
- vssatC (347 aa, -): aldo-keto reductase VsSatC
- vssatA (339 aa, -): terpene synthase VsSatA
- vssatB (507 aa, +): cytochrome P450 monooxygenase VsSatB

References: PMID 38174895, doi:10.1021/acs.orglett.3c04005

The cluster makes prehelminthosporol (FunBGCs FBGC00694).